Edn1 (MGI:MGI:95283)
GO-CAM causal activity model. Organism: Mus musculus.

Annotated activities:
- Edn1 has endothelin A receptor binding; input Ednra [PMID 9449664]
- Edn1 acts causally upstream of or within regulation of blood pressure [PMID 10626068]
- Edn1 acts causally upstream of or within positive regulation of smooth muscle contraction [PMID 8010105]
- Edn1 acts causally upstream of or within rhythmic excitation [PMID 8764295]
- Edn1 acts causally upstream of or within phospholipase C-activating G protein-coupled receptor signaling pathway [PMID 2542249]
- Edn1 acts causally upstream of or within heart development (results in development of endocardial cushion) [PMID 7615798]
- Edn1 acts causally upstream of or within middle ear morphogenesis [PMID 8152482]
- Edn1 acts causally upstream of or within neural crest cell development (occurs in 1st branchial arch maxillary component mesenchyme derived from neural crest; results in development of migratory cranial neural crest cell) [PMID 9671575]
- Edn1 acts causally upstream of or within skeletal system development (results in development of zygomatic bone) [PMID 8152482]
- Edn1 acts causally upstream of or within response to hypoxia [PMID 8764295]
- Edn1 acts causally upstream of or within skeletal system development (results in development of mandible) [PMID 8152482]
- Edn1 acts causally upstream of or within heart development (results in development of interventricular septum) [PMID 7615798]
- Edn1 acts causally upstream of or within skeletal system development (results in development of temporal bone) [PMID 8152482]
- Edn1 acts causally upstream of or within phospholipase D-activating G protein-coupled receptor signaling pathway (occurs in corpus striatum; occurs in astrocyte) [PMID 8978712]
- Edn1 acts causally upstream of or within positive regulation of cell population proliferation [PMID 2542249]
- Edn1 acts causally upstream of or within blood vessel morphogenesis [PMID 7615798]
- Edn1 acts causally upstream of or within neural crest cell development (occurs in 3rd branchial arch mesenchyme derived from neural crest; results in development of migratory cranial neural crest cell) [PMID 9671575]
- Edn1 acts causally upstream of or within body fluid secretion (occurs in collecting duct) [PMID 15314687]
- Edn1 acts causally upstream of or within branching involved in blood vessel morphogenesis (occurs in branchial arch artery) [PMID 7615798]
- Edn1 acts causally upstream of or within neural crest cell development (occurs in 2nd branchial arch mesenchyme derived from neural crest; results in development of migratory cranial neural crest cell) [PMID 9671575]
- Edn1 acts causally upstream of or within cartilage development (results in development of Meckel's cartilage) [PMID 8152482]
- Edn1 acts causally upstream of or within respiratory gaseous exchange by respiratory system [PMID 10626068]
- Edn1 acts causally upstream of or within G protein-coupled receptor signaling pathway [PMID 11546805]
- Edn1 acts causally upstream of or within regulation of pH [PMID 11413164]
- Edn1 acts causally upstream of or within dorsal/ventral pattern formation (occurs in 2nd branchial arch) [PMID 15110048]
- Edn1 acts causally upstream of or within neural crest cell development (occurs in 1st branchial arch mandibular component mesenchyme derived from neural crest; results in development of migratory cranial neural crest cell) [PMID 9671575]
- Edn1 acts causally upstream of or within dorsal/ventral pattern formation (occurs in 1st branchial arch) [PMID 15110048]
- Edn1 acts causally upstream of or within neural crest cell development (occurs in 1st branchial arch mesenchyme derived from neural crest; results in development of migratory cranial neural crest cell) [PMID 15327783]
- Edn1 acts causally upstream of or within regulation of D-glucose transmembrane transport [PMID 11546805]
- Edn1 acts causally upstream of or within adenylate cyclase-inhibiting G protein-coupled receptor signaling pathway [PMID 2542249]
- Edn1 acts causally upstream of or within in utero embryonic development [PMID 15327783]
- Edn1 acts causally upstream of or within positive regulation of renal sodium excretion [PMID 15314687]
- Edn1 acts causally upstream of or within positive regulation of urine volume [PMID 15632412]
- Edn1 has protein binding; input Ednrb [PMID 12441350]
- Edn1 has signaling receptor binding; occurs in cerebellum granule cell layer [PMID 8680799]
- Edn1 has signaling receptor binding [PMID 2542249]
Other statements:
- Edn1 (located in extracellular region (part of plasma)) [PMID 15314687]